MNXR135094: L-proline:(acceptor) oxidoreductase

Reaction: AH2 + (S)-1-pyrroline-5-carboxylate = L-proline + A
Not balanced or not checked.
Compounds:
- AH2 (MNXM1102421; seedM:cpd11610)
- (S)-1-pyrroline-5-carboxylate (MNXM1105060; chebi:17388), C5H6NO2, charge -1, SMILES O=C([O-])[C@@H]1CCC=N1
- L-proline (MNXM114; chebi:60039), C5H9NO2, charge 0, SMILES O=C([O-])[C@@H]1CCC[NH2+]1
- A (MNXM35; chebi:13193), H4*, charge 0, SMILES [H][*]([H])([H])[H]
EC numbers: 1.5.99.8 (Transferred entry: 1.5.5.2)

The same reaction in each source database:
- ModelSEED rxn05947 (L-proline:(acceptor) oxidoreductase; R01253): L-Proline + A = 1-Pyrroline-5-carboxylate + AH2
